Protein: Foxo3 (forkhead box O3)
Organism: Mus musculus
Source: PhosphoSitePlus regulatory sites
Protein type: Autophagy; DNA-binding; Oncoprotein; Transcription factor
UniProt: Q9WVH4

Modified sites with a known effect (9):
- T32 phosphorylation: QSRPRSCtWPLQRPE | function: protein degradation; molecular association, regulation; intracellular localization | process: cell cycle regulation; carcinogenesis, induced; apoptosis, altered; signaling pathway regulation; cell growth, induced; apoptosis, inhibited; cytoskeletal reorganization; transcription, inhibited; cell growth, altered; translation, inhibited | protein binding: 14-3-3 beta (induced); p300 (disrupted); 14-3-3 zeta (induced) | PMID 10102273; 11154281; 11864996; 11896584; 14981546; 17077388; 19325558; 19942091; 20332342; 21804606; 33795838
- S208 phosphorylation: SSAGWKNsIRHNLSL | domain Forkhead | function: protein stabilization | PMID 24453252
- S252 phosphorylation: APRRRAVsMDNSNKY | function: protein degradation; intracellular localization | process: carcinogenesis, induced; cell growth, induced; apoptosis, inhibited; transcription, inhibited; translation, inhibited | PMID 21804606; 33795838; 34556581
- S293 phosphorylation: QLSKWPGsPTSRSSD | process: transcription, inhibited | PMID 27875304
- S314 phosphorylation: DFRSRTNsNASTVSG | function: intracellular localization | process: carcinogenesis, induced; cell growth, induced | PMID 12857750; 33795838
- S317 phosphorylation: SRTNSNAsTVSGRLS | function: intracellular localization | process: cell cycle regulation; transcription, inhibited | PMID 12857750; 33530926
- S320 phosphorylation: NSNASTVsGRLSPIL | function: intracellular localization | process: cell cycle regulation; transcription, inhibited | PMID 12857750; 33530926
- S412 phosphorylation: GLMQRGSsFPYTAKS | process: apoptosis, inhibited; signaling pathway regulation | note: Akt-AMPK-Foxo3 signaling | PMID 19942091
- S573 phosphorylation: SAKHQQQsPASQSMQ | function: activity, induced | process: transcription, induced; signaling pathway regulation | note: upregulates miR-34b and miR-34c expression; inhibits PDGF pathway | PMID 33649241
